MNXR118201: amygdalin hydrolase

Reaction: (R)-mandelonitrile + beta-D-Glcp-(1->6)-beta-D-Glcp = (R)-amygdalin + H2O
Mass and charge balanced.
Compounds:
- (R)-mandelonitrile (MNXM1106179; chebi:18450), C8H7NO, charge 0, SMILES N#C[C@H](O)C1=CC=CC=C1
- beta-D-Glcp-(1->6)-beta-D-Glcp (MNXM1107960; chebi:71422), C12H22O11, charge 0, SMILES OC[C@H]1O[C@@H](OC[C@H]2O[C@@H](O)[C@H](O)[C@@H](O)[C@@H]2O)[C@H](O)[C@@H](O)[C@@H]1O
- (R)-amygdalin (MNXM735862; chebi:17019), C20H27NO11, charge 0, SMILES N#C[C@H](O[C@@H]1O[C@H](CO[C@@H]2O[C@H](CO)[C@@H](O)[C@H](O)[C@H]2O)[C@@H](O)[C@H](O)[C@H]1O)C1=CC=CC=C1
- H2O (WATER; mnx:WATER), H2O, charge 0, SMILES [H]O[H]
EC numbers: 3.2.1.119 (vicianin beta-glucosidase)

The same reaction in each source database:
- MetaCyc RXN-13610 (amygdalin hydrolase): (R)-amygdalin + H2O => (R)-mandelonitrile + gentiobiose
- ModelSEED rxn44908 (amygdalin hydrolase): H2O + (R)-Amygdalin = Mandelonitrile + Gentiobiose
